# BREAKFIELD_ADJUSTED_XXX-MIR173X1

Organism: Arabidopsis thaliana
Source: PlantGSEA

Predicted and Adjusted targets of ath-miR173-star according to Breakfield et al., Genome Research 2011.

Predicted and adjusted targets of ath-miR173-star according to Breakfield et al., High-resolution experimental and computational profiling of tissue-specific known and novel miRNAs in Arabidopsis, Genome Research, 2011.

Genes (7):
- AT3G12620 (Protein phosphatase 2C family protein)
- AT5G07890 (myosin heavy chain-like protein)
- EDA7 (embryo sac development arrest 7)
- HCF153 (high chlorophyll fluorescence 153)
- PRMT4A (protein arginine methyltransferase 4A)
- TAF11b (TBP-associated factor 11B)
- TPLATE (ARM repeat superfamily protein)

Authors: Liming Lai and Xijin Ge
Collection: miRNA
